MNXR181126: alcohol dehydrogenase [NAD(P)+]

Reaction: (2E)-geranial (MNXM1368412) + H(+) (MNXM1) + NADPH (MNXM738702) = (1R,2S,4R)-neodihydrocarveol (MNXM4156) + NADP(+) (MNXM5)
Mass and charge balanced.
Compounds:
- (2E)-geranial (MNXM1368412; chebi:16980), C10H16O, charge 0, SMILES CC(C)=CCC/C(C)=C/C=O
- H(+) (MNXM1; mnx:PROTON), H, charge 1, SMILES [H+]
- NADPH (MNXM738702; chebi:57783), C21H26N7O17P3, charge -4, SMILES NC(=O)C1=CN([C@@H]2O[C@H](COP(=O)([O-])OP(=O)([O-])OC[C@H]3O[C@@H](N4C=NC5=C4N=CN=C5N)[C@H](OP(=O)([O-])[O-])[C@@H]3O)[C@@H](O)[C@H]2O)C=CC1
- (1R,2S,4R)-neodihydrocarveol (MNXM4156; chebi:152), C10H18O, charge 0, SMILES C=C(C)[C@@H]1CC[C@@H](C)[C@@H](O)C1
- NADP(+) (MNXM5; chebi:58349), C21H25N7O17P3, charge -3, SMILES NC(=O)C1=CC=C[N+]([C@@H]2O[C@H](COP(=O)([O-])OP(=O)([O-])OC[C@H]3O[C@@H](N4C=NC5=C4N=CN=C5N)[C@H](OP(=O)([O-])[O-])[C@@H]3O)[C@@H](O)[C@H]2O)=C1
EC numbers: 1.1.1.71 (alcohol dehydrogenase [NAD(P)(+)])

The same reaction in each source database:
- ModelSEED rxn35790 (alcohol dehydrogenase [NAD(P)+]; ALCOHOL-DEHYDROGENASE-NADP+-RXN.c.metaexp.CPD-10030_GERANIAL_NADP_NADPH; alcohol dehydrogenase [NAD(P)]; alcohol:NAD(P)+ oxidoreductase; aldehyde reductase (NADPH/NADH); retinal reductase): NADP + (1R,2S,4R)-Neo-dihydrocarveol = NADPH + H+ + Geranial
